ATP + dCDP = ADP + dCTP ( Pyrimidine Nucleotides and Nucleosides metabolism )

Organism: Homo sapiens
Source: INOH (Pathway Commons 12) MI0031362

Steps:

Reaction 1: Phosphorylation
Equation: dCDP + ATP <=> ADP + dCTP
Location: cell
Enzyme or catalyst: NME4 | NME3 | NME2 | NME1 | NME6 | NME7 | NME5
Follows, from another pathway: ATP + dCMP = ADP + dCDP ( Pyrimidine Nucleotides and Nucleosides metabolism )

Genes (7): NME1, NME2, NME3, NME4, NME5, NME6, NME7